CITED1 (Cbp/p300 interacting transactivator with ED-rich tail 1)
Homo sapiens, CollecTRI2

Regulator class: transcription cofactor
Content: signed links from curated resources and from text mining of abstracts (ExTRI2); counts in brackets are statements of an increase or a decrease

Activated targets (16):
- NEIL3 (nei like DNA glycosylase 3): ExTRI2 (2 up, 0 down); PMID 36546838
- AREG (amphiregulin): ExTRI2; PMID 16278680, 37322548
- ERBB2 (erb-b2 receptor tyrosine kinase 2): ExTRI2; PMID 17938205, 16278680
- CCL2 (C-C motif chemokine ligand 2): ExTRI2; PMID 36594555
- ISG15 (ISG15 ubiquitin like modifier): ExTRI2; PMID 36594555
- FZD5 (frizzled class receptor 5): ExTRI2; PMID 30978219
- TNF (tumor necrosis factor): ExTRI2; PMID 11581164
- KREMEN1 (kringle containing transmembrane protein 1): ExTRI2; PMID 23308048
- TGFA (transforming growth factor alpha): ExTRI2 (2 up, 0 down); PMID 11581164, 37322548
- OAS2 (2'-5'-oligoadenylate synthetase 2): ExTRI2; PMID 36594555
- LGR5 (leucine rich repeat containing G protein-coupled receptor 5): ExTRI2; PMID 24481423
- SMAD4 (SMAD family member 4): ExTRI2; PMID 16864582
- LRP6 (LDL receptor related protein 6): ExTRI2; PMID 30978219
- RSPO1 (R-spondin 1): ExTRI2; PMID 30978219
- CXXC4 (CXXC finger protein 4): ExTRI2; PMID 23308048
- EP300 (EP300 lysine acetyltransferase): ExTRI2; PMID 16864582

Repressed targets (11):
- MITF (melanocyte inducing transcription factor): ExTRI2 (0 up, 2 down); PMID 25755924
- DCTN6 (dynactin subunit 6): ExTRI2; PMID 30450190
- TYR (tyrosinase): ExTRI2; PMID 11434569
- APOA2 (apolipoprotein A2): ExTRI2; PMID 23529225
- RUNX2 (RUNX family transcription factor 2): ExTRI2; PMID 23529225
- BCL2 (BCL2 apoptosis regulator): ExTRI2 (3 up, 1 down); PMID 29434952, 21172805
- E2F1 (E2F transcription factor 1): ExTRI2; PMID 30450190
- CDH6 (cadherin 6): ExTRI2; PMID 24481423
- CTNNB1 (catenin beta 1): ExTRI2 (0 up, 2 down); PMID 15843474, 23935526
- DCT (dopachrome tautomerase): ExTRI2 (1 up, 1 down); PMID 11434569
- CDKN1A (cyclin dependent kinase inhibitor 1A): ExTRI2; PMID 30450190

Targets with no sign in the literature, given a positive sign by the database's default rules (2):
- EGFR (epidermal growth factor receptor): ExTRI2; PMID 16278680
- POMC (proopiomelanocortin): ExTRI2; PMID 36889283
